Organism: Homo sapiens

Complexes listed under this subunit:
[this subunit] x2 [PDB; PDB:6i9s, PDB:6iaa]

Subunit: ROBO2